AMACR deficiency
KEGG variant 23600v1, Homo sapiens
Type: Loss of function
Gene: AMACR  alpha-methylacyl-CoA racemase isoform 1

## Variations
* mutations; OmimVar: 604489

## Networks
* beta-Oxidation in peroxisome (nt06021)

## Diseases
* Alpha-methylacyl-CoA racemase deficiency (H02099)

## References
* Sequeira JS et al. Niemann-Pick disease type C and defective peroxisomal beta-oxidation of branched-chain substrates. J Inherit Metab Dis 21:149-54 (1998) PMID:9584266
